Pathway figure: Canonical JAK–STAT signaling
Paper: Canonical and non-canonical JAK–STAT signaling. Willis X. Li. Trends Cell Biol. ;18(11):545-551. PMC3082280, F1
Text mining of the figure suggests these Homo sapiens genes: STAT4, STAT5A, STAT6, STAT3, TYK2, JAK3, STAT5B, STAT2, JAK1, STAT1, JAK2

Caption: Canonical JAK–STAT signaling. A simplified schematic representation of the Drosophila JAK–STAT pathway, which is typical of the canonical JAK–STAT pathway, in which unphosphorylated STAT resides in the cytoplasm. JAK activates STAT by phosphorylation, leading to nuclear translocation of dimerized phospho-STAT, which functions as a transcription factor. Names of the Drosophila homologs are in parentheses.
